An enzyme

Reaction:
* ATP + nucleoside 5'-phosphate = AMP + 5'-phosphonucleoside 3'-diphosphate

Reactions in KEGG:
* ATP + Nucleoside 5'-phosphate <=> AMP + 5'-Phosphonucleoside 3'-diphosphate (R03258)

Substrates:
* ATP; nucleoside 5'-phosphate

Products:
* AMP; 5'-phosphonucleoside 3'-diphosphate

Name of this enzyme: nucleotide diphosphokinase
EC 2.7.6.4
Class: Transferases > Transferring phosphorus-containing groups > Diphosphotransferases
Systematic name: ATP:nucleoside-5'-phosphate diphosphotransferase
Also called: nucleotide pyrophosphokinase; ATP:nucleotide pyrophosphotransferase; ATP nucleotide 3'-pyrophosphokinase; nucleotide 3'-pyrophosphokinase

Comment:
* The enzyme acts on the 5'-mono-, di- and triphosphate derivatives of purine nucleosides.

History:
* EC 2.7.6.4 created 1976

References:
* Murao S and Nishino T. Isolation and identification of ATP:nucleotide pyrophosphotransferase-producing microorganism. Agric Biol Chem 38:2483-2489 (1974)
* Nishino T and Murao S. Purification and some properties of ATP:nucleotide pyrophosphotransferase of Streptomyces adephospholyticus. Agric Biol Chem 38:2491-2496 (1974)
* Nishino T and Murao S. Characterization of pyrophosphoryl transfer reaction of ATP:nucleotide pyrophosphotransferase. Agric Biol Chem 39:1007-1014 (1975)
